Abbreviated biosynthetic pathway of carotenoids from  to Beta-carotene in Dunaliella spp
Hypoosmotic Expression of Dunaliella bardawil ζ-Carotene Desaturase Is Attributed to a Hypoosmolarity-Responsive Element Different from Other Key Carotenogenic Genes. Yong-Min Lao, et al. Plant Physiol. 2014 May;165(1):359-372. PMC4012594, F1

Abbreviated biosynthetic pathway of carotenoids from to β-carotene in Dunaliella spp. (). Commonly, the carotenogenic pathway is made up of three main parts: biosynthesis, lycopene generation, and the formation of carotenoids with cyclohexene and their derivatives. Metabolites are shown in boldface, whereas enzymes for relative conversions are displayed in italics. Dashed arrows represent one or more intermediates being generated under the catalysis of related enzymes. [See online article for color version of this figure.]
